A biochemical reaction

Equation:
3'-Phosphoadenylyl sulfate + Aniline <=> Adenosine 3',5'-bisphosphate + Benzenamine sulfate

Compounds:
- 3'-Phosphoadenylyl sulfate (C00053, C10H15N5O13P2S)
- Adenosine 3',5'-bisphosphate (C00054, C10H15N5O10P2)
- Aniline (C00292, C6H7N)
- Benzenamine sulfate (C06011, C6H6NO3S)

Substrate-product pairs:
- 3'-Phosphoadenylyl sulfate / Adenosine 3',5'-bisphosphate (RC00007)
- Aniline / Benzenamine sulfate (RC00610)

The reaction described above: 3'-phosphoadenylyl-sulfate:benzenamine N-sulfotransferase
KEGG reaction R01861

Enzymes:
- amine sulfotransferase (EC 2.8.2.3)

Orthologs:
- amine sulfotransferase (SULT3A, K16949)
